Text mining of the figure suggests these Homo sapiens genes: EGFR, PTEN, MTOR, KRAS, RIN1, HEY1, HEY2, ECD, CDH1
Text mining of the figure suggests these Mus musculus genes: Egfr, Pten, Mtor, Kras, Rin1, Hey1, Hey2, Ecd, Cdh1, Tme

Caption: Schematic summary of pathways, and targeted drugs, as described in chapter 2, with a special focus on mechanisms that involve Notch signalling.
Paper: Shooting at Moving and Hidden Targets—Tumour Cell Plasticity and the Notch Signalling Pathway in Head and Neck Squamous Cell Carcinomas. Joanna Kałafut, et al. Cancers (Basel). 2021 Dec;13(24):6219. PMC8699303, F6
Pathway figure: Shooting at Moving and Hidden Targets—Tumour Cell Plasticity and the Notch Signalling Pathway in Head and Neck Squamous Cell Carcinomas
